Pathway figure: Changes in glycolysis and the pentose phosphate pathway (PPP) in HepG2 cells macroH2A1 knockdown (KD) compared to control (CTL) cells
Paper: Histone variant macroH2A1 rewires carbohydrate and lipid metabolism of hepatocellular carcinoma cells towards cancer stem cells. Oriana Lo Re, et al. Epigenetics. 2018;13(8):829-845. PMC6224214, F4

Caption: Changes in glycolysis and the pentose phosphate pathway (PPP) in HepG2 cells macroH2A1 knockdown (KD) compared to control (CTL) cells. A. schematic depiction of the PPP. Abbreviations: phosphate (P), bisphosphate (BP), glyceraldehyde 3-phosphate (G3P), dihydroxyacetone phosphate (DHAP), phosphoglycerate (PG), phosphoenolpyruvate (PEP), 6-phosphogluconolactone (6PGL), 6-phosphogluconate (6PG), nicotinamide adenine dinucleotide P (NAD+, NADH), D-ribulose 5-phosphate (Ru5P), D-ribose 5-phosphate (R5P), xylulose 5-phosphate (Xu5P), sedoheptulose 7-phosphate (Su7P), D-erythrose 4-phosphate (E4P). The chart has been generated using the proprietary interactive web-application for metabolomics data analysis Owl Stat App (http://rstudio.owlmetabolomics.com:8031/OwlStatApp/). B. CTL and KD HepG2 cells were subjected to metabolic analysis by measuring the extracellular acidification rate (ECAR, reflecting the rate of glycolysis and the PPP) and oxygen consumption rate (OCR, reflecting the rate of mitochondrial respiration), in the presence or absence of 200 μM 6-Aminonicotinamide (6-AN, a PPP inhibitor) using the Seahorse XF Glycolysis Stress Test Kit. * P < 0.05; n = 3.
